Pathway: hydrogen sulfide biosynthesis
Organism: Blochmanniella floridana

Class: Sulfur metabolism

Sub-pathway: hydrogen sulfide from sulfite (NADPH route)
Step 1 of 1: Sulfite reductase [NADPH] hemoprotein beta-component, gene cysI (Bfl159), UniProt Q7VQH1, EC 1.8.1.2
  hydrogen sulfide + 3 NADP(+) + 3 H2O = sulfite + 3 NADPH + 4 H(+) [RHEA:13801]
  Cofactors: siroheme, [4Fe-4S] cluster
  Function: Component of the sulfite reductase complex that catalyzes the 6-electron reduction of sulfite to sulfide. This is one of several activities required for the biosynthesis of L-cysteine from sulfate.
  Evidence for the pathway: by sequence model
Step 1 of 1: Sulfite reductase [NADPH] flavoprotein alpha-component, gene cysJ (Bfl158), UniProt Q7VQH2, EC 1.8.1.2
  hydrogen sulfide + 3 NADP(+) + 3 H2O = sulfite + 3 NADPH + 4 H(+) [RHEA:13801]
  Cofactors: FAD, FMN
  Evidence for the pathway: by sequence model
